Left side:
- 2 x 2-(5Z,8Z,11Z,14Z)-eicosatetraenoyl-sn-glycero-3-phosphocholine [2-arachidonoyl-sn-glycero-3-phosphocholine]: CHEBI:76079; formula C28H50NO7P, charge 0; SMILES CCCCC/C=C\C/C=C\C/C=C\C/C=C\CCCC(=O)O[C@H](CO)COP(=O)([O-])OCC[N+](C)(C)C
Right side:
- 1,2-di-(5Z,8Z,11Z,14Z-eicosatetraenoyl)-sn-glycero-3-phosphocholine [1,2-di-O-arachidonoyl-sn-glycero-3-phosphocholine]: CHEBI:60657; formula C48H80NO8P, charge 0; SMILES CCCCC/C=C\C/C=C\C/C=C\C/C=C\CCCC(=O)OC[C@H](COP(=O)([O-])OCC[N+](C)(C)C)OC(=O)CCC/C=C\C/C=C\C/C=C\C/C=C\CCCCC
- sn-glycerol 3-phosphocholine [choline alfoscerate]: CHEBI:16870; formula C8H20NO6P, charge 0; SMILES C[N+](C)(C)CCOP(=O)([O-])OC[C@H](O)CO
Reaction SMILES (left to right): CCCCC/C=C\C/C=C\C/C=C\C/C=C\CCCC(=O)O[C@H](CO)COP(=O)([O-])OCC[N+](C)(C)C.CCCCC/C=C\C/C=C\C/C=C\C/C=C\CCCC(=O)O[C@H](CO)COP(=O)([O-])OCC[N+](C)(C)C>>CCCCC/C=C\C/C=C\C/C=C\C/C=C\CCCC(=O)OC[C@H](COP(=O)([O-])OCC[N+](C)(C)C)OC(=O)CCC/C=C\C/C=C\C/C=C\C/C=C\CCCCC.C[N+](C)(C)CCOP(=O)([O-])OC[C@H](O)CO
Status: approved, chemically balanced.

Enzymes curated in Swiss-Prot (3 proteins, 3 organisms):
- Rattus norvegicus (Rat): Aspg, 60 kDa lysophospholipase (O88202; physiological direction left-to-right; experimental; PMID:10320809)
- Homo sapiens (Human): ASPG, 60 kDa lysophospholipase (Q86U10; physiological direction left-to-right; by similarity)
- Mus musculus (Mouse): Aspg, 60 kDa lysophospholipase (A0JNU3; physiological direction left-to-right; by similarity)

Literature: PMID:10320809

These participants make up RHEA:40959: 2 2-(5Z,8Z,11Z,14Z)-eicosatetraenoyl-sn-glycero-3-phosphocholine = 1,2-di-(5Z,8Z,11Z,14Z-eicosatetraenoyl)-sn-glycero-3-phosphocholine + sn-glycerol 3-phosphocholine
Specific form of: 2 a 2-acyl-sn-glycero-3-phosphocholine = sn-glycerol 3-phosphocholine + a 1,2-diacyl-sn-glycero-3-phosphocholine (RHEA:42364)
